MNXR171821: reaction in the MetaNetX namespace

Reaction: UDP-N-acetyl-alpha-D-galactosamine (MNXM1100890) + a beta-D-galactosyl-(1->4)-beta-D-glucosyl-(1<->1)-ceramide (MNXM732110) = UDP (MNXM1102128) + a ganglioside GA2 (MNXM162687) + H(+) (MNXM1)
Mass and charge balanced.
Compounds:
- UDP-N-acetyl-alpha-D-galactosamine (MNXM1100890; chebi:67138), C17H25N3O17P2, charge -2, SMILES CC(=O)N[C@H]1[C@@H](OP(=O)([O-])OP(=O)([O-])OC[C@H]2O[C@@H](N3C=CC(=O)NC3=O)[C@H](O)[C@@H]2O)O[C@H](CO)[C@H](O)[C@@H]1O
- a beta-D-galactosyl-(1->4)-beta-D-glucosyl-(1<->1)-ceramide (MNXM732110; chebi:79208), C16H27NO13*2, charge 0, SMILES [*]C(=O)N[C@@H](CO[C@@H]1O[C@H](CO)[C@@H](O[C@@H]2O[C@H](CO)[C@H](O)[C@H](O)[C@H]2O)[C@H](O)[C@H]1O)[C@@H]([*])O
- UDP (MNXM1102128; chebi:58223), C9H11N2O12P2, charge -3, SMILES O=C1C=CN([C@@H]2O[C@H](COP(=O)([O-])OP(=O)([O-])[O-])[C@@H](O)[C@H]2O)C(=O)N1
- a ganglioside GA2 (MNXM162687; chebi:90085), C24H40N2O18*2, charge 0, SMILES [*]C(=O)N[C@@H](CO[C@@H]1O[C@H](CO)[C@@H](O[C@@H]2O[C@H](CO)[C@H](O[C@@H]3O[C@H](CO)[C@H](O)[C@H](O)[C@H]3NC(C)=O)[C@H](O)[C@H]2O)[C@H](O)[C@H]1O)[C@@H]([*])O
- H(+) (MNXM1; mnx:PROTON), H, charge 1, SMILES [H+]

The same reaction in each source database:
- Rhea 62516: a beta-D-galactosyl-(1->4)-beta-D-glucosyl-(1<->1)-ceramide + UDP-N-acetyl-alpha-D-galactosamine = a ganglioside GA2 + UDP + H(+)
